3,4-Dichloro-N-methyl-N-(2-(1-pyrrolidinyl)-cyclohexyl)-benzeneacetamide, (trans)-Isomer
organism not stated, Comparative Toxicogenomics Database, MeSH D019900

Interactions in context:
- FOSB protein results in increased susceptibility to 3,4-Dichloro-N-methyl-N-(2-(1-pyrrolidinyl)-cyclohexyl)-benzeneacetamide, (trans)-Isomer (PMID 21907220)
- 3,4-Dichloro-N-methyl-N-(2-(1-pyrrolidinyl)-cyclohexyl)-benzeneacetamide, (trans)-Isomer binds to and results in increased activity of OPRK1 protein (PMID 11698066, 12957489, 14988739)
